One subsystem of iMM904, a genome-scale metabolic model of Saccharomyces cerevisiae S288C: 13 reactions and 14 genes.

1. 5 aminolevulinate synthase, EC 2.3.1.37
   Glycine + H+ + Succinyl-CoA => 5-Amino-4-oxopentanoate + CO2 + CoA  (mitochondria)
   Genes: HEM1

2. Protoporphyrinogen oxidase  mitochondrial, EC 1.3.3.4
   3 O2 + 2 Protoporphyrinogen IX => 6 H2O + 2 Protoporphyrin  (mitochondria)
   Genes: HEM14

3. Ferrochelatase  mitochondrial, EC 4.99.1.1
   Fe2+ + Protoporphyrin => 2 H+ + Protoheme C34H30FeN4O4  (mitochondria)
   Genes: HEM15

4. Heme O synthase  mitochondrial, EC 2.5.1.-
   Farnesyl diphosphate + H2O + Protoheme C34H30FeN4O4 => Heme O C49H56FeN4O5 + Diphosphate  (mitochondria)
   Genes: COX10

5. Heme O monooxygenase  mitochondrial
   Heme O C49H56FeN4O5 + NADH + O2 => H2O + Heme A C49H55FeN4O6 + NAD+  (mitochondria)
   Genes: ARH1 and COX15 and YAH1

6. Porphobilinogen synthase, EC 4.2.1.24
   2 5-Amino-4-oxopentanoate => 2 H2O + H+ + Porphobilinogen  (cytosol)
   Genes: HEM2

7. Hydroxymethylbilane synthase, EC 2.5.1.61, 4.3.1.8
   H2O + 4 Porphobilinogen => Hydroxymethylbilane + 4 Ammonium  (cytosol)
   Genes: HEM3

8. Uroporphyrinogen-III synthase, EC 4.2.1.75
   Hydroxymethylbilane => H2O + Uroporphyrinogen III  (cytosol)
   Genes: HEM4

9. Uroporphyrinogen methyltransferase, EC 2.1.1.107
   2 S-Adenosyl-L-methionine + Uroporphyrinogen III => 2 S-Adenosyl-L-homocysteine + Dihydrosirohydrochlorin + H+  (cytosol)
   Genes: MET1

10. Sirohydrochlorin dehydrogenase
   Dihydrosirohydrochlorin + NADP+ => H+ + NADPH + Sirohydrochlorin  (cytosol)
   Genes: MET8

11. Sirohydrochlorin ferrochelatase, EC 4.99.1.4
   Fe2+ + Sirohydrochlorin => 3 H+ + Siroheme C42H36FeN4O16  (cytosol)
   Genes: MET8

12. Uroporphyrinogen decarboxylase (uroporphyrinogen III), EC 4.1.1.37
   4 H+ + Uroporphyrinogen III => 4 CO2 + Coproporphyrinogen III  (cytosol)
   Genes: HEM12

13. Coproporphyrinogen oxidase (O2 required), EC 1.3.3.3
   Coproporphyrinogen III + 2 H+ + O2 => 2 CO2 + 2 H2O + Protoporphyrinogen IX  (cytosol)
   Genes: HEM13

Subsystem: Porphyrin and Chlorophyll Metabolism